Reaction: malonyl-CoA + H(+) + Trifolirhizin = (-)-Maackiain-3-O-glucosyl-6''-O-malonate + CoA
Mass and charge balanced.
Compounds:
- malonyl-CoA (MNXM1106093; chebi:57384), C24H33N7O19P3S, charge -5, SMILES CC(C)(COP(=O)([O-])OP(=O)([O-])OC[C@H]1O[C@@H](N2C=NC3=C2N=CN=C3N)[C@H](O)[C@@H]1OP(=O)([O-])[O-])[C@@H](O)C(=O)NCCC(=O)NCCSC(=O)CC(=O)[O-]
- H(+) (MNXM1; mnx:PROTON), H, charge 1, SMILES [H+]
- Trifolirhizin (MNXM733493; chebi:9714), C22H22O10, charge 0, SMILES OC[C@H]1O[C@@H](OC2=CC3=C(C=C2)[C@@H]2OC4=CC5=C(C=C4[C@@H]2CO3)OCO5)[C@H](O)[C@@H](O)[C@@H]1O
- (-)-Maackiain-3-O-glucosyl-6''-O-malonate (MNXM5350; chebi:80396), C25H24O13, charge 0, SMILES O=C(O)CC(=O)OC[C@H]1O[C@@H](OC2=CC=C3C(=C2)OC[C@H]2C4=C(C=C5OCOC5=C4)O[C@@H]32)[C@H](O)[C@@H](O)[C@@H]1O
- CoA (MNXM727276; chebi:57287), C21H32N7O16P3S, charge -4, SMILES CC(C)(COP(=O)([O-])OP(=O)([O-])OC[C@H]1O[C@@H](N2C=NC3=C2N=CN=C3N)[C@H](O)[C@@H]1OP(=O)([O-])[O-])[C@@H](O)C(=O)NCCC(=O)NCCS

The same reaction in each source database:
- KEGG: Trifolirhizin + Malonyl-CoA <=> (-)-Maackiain-3-O-glucosyl-6''-O-malonate + CoA
- MetaCyc: malonyl-CoA + (-)-maackiain-3-O-glucoside => (-)-maackiain-3-O-glucoside-6''-malonate + coenzyme A
- ModelSEED: Malonyl-CoA + Trifolirhizin = CoA + (-)-Maackiain-3-O-glucosyl-6''-O-malonate
- ModelSEED: Malonyl-CoA + Trifolirhizin = CoA + (-)-maackiain-3-O-glucoside-6''-malonate

Names: malonyl-CoA:pterocarpan-7-O-beta-D-glucoside 6''-O-malonyltransferase; R07754; malonyl-CoA:pterocarpan-7-O-beta-D-glucoside 6"-O-malonyltransferase; isoflavone-7-O-beta-glucoside 6''-O-malonyltransferase
EC numbers: 2.3.1.115 (isoflavone-7-O-beta-glucoside 6''-O-malonyltransferase)
Source identifiers: KEGG R07754, MetaCyc RXN-4320, ModelSEED rxn07568, ModelSEED rxn44573
MetaNetX MNXR111347
